Type: protein
Organism: Homo sapiens

Targets:
- [this protein] stabilizes APOA1 by binding. PMID 17824618
- [this protein] down-regulates the quantity of HBA1 by binding. PMID 9315856
- [this protein] down-regulates the quantity of HBB by binding. PMID 9315856
- [this protein] is a component of hb:[this protein] (complex). PMID 11854029

Regulator: HP
Identifier: P00738
Protein name: Haptoglobin